Organism: Thioalkalivibrio sulfidiphilus (strain HL-EbGR7)

Sub-pathway: beta-alanine from L-aspartate
Step 1 of 1: Aspartate 1-decarboxylase, gene panD (Tgr7_0877), UniProt B8GNA7, EC 4.1.1.11
  L-aspartate + H(+) = beta-alanine + CO2 [RHEA:19497]
  Cofactors: pyruvate
  Location: Cytoplasm
  Evidence for the pathway: by sequence model

Sub-pathway: (R)-pantothenate from (R)-pantoate and beta-alanine
Step 1 of 1: Pantothenate synthetase, gene panC (Tgr7_0878), UniProt B8GNA8, EC 6.3.2.1
  (R)-pantoate + beta-alanine + ATP = (R)-pantothenate + AMP + diphosphate + H(+) [RHEA:10912]
  Location: Cytoplasm
  Evidence for the pathway: by sequence model

Pathway: (R)-pantothenate biosynthesis (cofactor biosynthesis) in Thioalkalivibrio sulfidiphilus (strain HL-EbGR7).
